Pyruvate fermentation to lactate in Streptococcus pyogenes serotype M49 (strain NZ131)

Class: Fermentation

Sub-pathway: (S)-lactate from pyruvate
Step 1 of 1: L-lactate dehydrogenase, gene ldh (Spy49_0904c), UniProt B5XLJ8, EC 1.1.1.27
  (S)-lactate + NAD(+) = pyruvate + NADH + H(+) [RHEA:23444]
  Regulation: Allosterically activated by fructose 1,6-bisphosphate (FBP).
  Location: Cytoplasm
  Function: Catalyzes the conversion of lactate to pyruvate.
  Evidence for the pathway: by sequence model
